Organism: Homo sapiens
Assembly: Heterodimer

Components:
PDGFB (Platelet-derived growth factor subunit B, UniProt P01127), 1 copy
PDGFA (Platelet-derived growth factor subunit A, UniProt P04085), 1 copy

Disease: Meningioma [MONDO:0016642]: a mostly benign primary tumor of the meninges (arachnoid cap cells), usually located in the supratentorial compartment, commonly appearing in the sixth and seventh decade of life, clinically silent in most cases or causing hyperostosis close to the tumor and resulting in focal bulging and localized pain in less than 10% of cases. Additional features may include headache, seizures, gradual personality changes (apathy and dementia), anosmia, impaired vision, exophthalmos, hearing loss, ataxia, dysmetria, hypotonia, nystagmus, and rarely spontaneous bleeding.; Dermatofibrosarcoma protuberans (DFSP) [MONDO:0011934]: a rare infiltrating soft tissue sarcoma, generally of low grade malignancy, arising from the dermis of the skin and characteristically associated with a specific chromosomal translocation t(17;22). DFSP can present at any age, including infancy and childhood, but usually presents in the 2nd to 5th decade of life. Between 85 and 90% of tumors are low grade lesions, with the remainder classified as the high grade fibrosarcomatous (FS) type. The lesions typically present as an indurated pink or violet-red plaque or nodular mass on the trunk, proximal extremities, or head and neck region. Growth tends to be slow with local infiltration into deeper tissues and a propensity for local recurrence after excision. However, metastases are rare. Occurrence is sporadic.; Bilateral striopallidodentate calcinosis (Idiopathic basal ganglia calcification) [MONDO:0008947]: Bilateral striopallidodentate calcinosis (BSPDC, also erroneously called Fahr disease) is characterized by the accumulation of calcium deposits in different brain regions, particularly the basal ganglia and dentate nucleus, and is often associated with neurodegeneration.
Reactome: R-HSA-380759
Evidence: physical interaction evidence used in manual assertion (ECO:0000353); intact:EBI-9077995
References: PMID 15207811

Complex: Platelet-derived growth factor AB complex
Complex Portal accession: CPX-1875
Also called: PDGF-AB heterodimer; PDGF-AB complex; Platelet-derived growth factor AB heterodimer

A- and B-chain of the platelet-derived growth factor (PDGF). Binds to and activates PDGF receptor alpha (PDGFRalpha, P16234) and beta (PDGFRbeta, P09619) subunits by inducing receptor dimerisation and tyrosine phosphorylation. Is a potent mitogen for cells of mesenchymal origin. Plays an essential role in the regulation of embryonic development, cell proliferation, cell migration, survival and chemotaxis. Plays an important role in wound healing.

Properties: Anti-parallel heterodimer. Binds to PDGF receptor alpha and beta homo- and heterodimers (CPX-2885, CPX-2886, CPX-2892). Assembled into disulphide-linked dimers in the endoplasmic reticulum as inactive precursors. Proteolytic processing is necessary for activation and biological function in the exocytic pathway.

Gene Ontology: growth factor activity (GO:0008083); platelet-derived growth factor receptor signaling pathway (GO:0048008); platelet-derived growth factor complex (GO:1990265); platelet-derived growth factor receptor binding (GO:0005161)